ModelSEED model template for Gram-negative bacteria, version 7. Each reaction is followed by the functional roles that bring it into a model.

ATP + CoA + Citrate => ADP + Phosphate + Acetyl-CoA + Oxaloacetate (rxn00257; conditional)
  requires: (ATP citrate synthase, beta chain (EC 2.3.3.8) AND ATP citrate synthase, alpha chain (EC 2.3.3.8)) OR (Citrate lyase, subunit 1 (EC 2.3.3.8) AND Citrate lyase, subunit 2 (EC 2.3.3.8))
L-Citramalyl-CoA <=> Pyruvate + Acetyl-CoA + H+ (rxn00177; conditional)
  requires: Citramalyl-CoA lyase (EC 4.1.3.-)
(3S)-Citryl-CoA <=> Acetyl-CoA + Oxaloacetate + H+ (rxn00259; conditional)
Succinyl-CoA + L-Malate <=> Succinate + Malyl-CoA (rxn00286; conditional)
FAD + Succinate + H+ => Fumarate + FADH2 (rxn00288; conditional)
  requires: (Succinate dehydrogenase hydrophobic membrane anchor protein AND Succinate dehydrogenase iron-sulfur protein (EC 1.3.99.1) AND Succinate dehydrogenase cytochrome b-556 subunit AND Succinate dehydrogenase cytochrome b558 subunit AND Succinate dehydrogenase flavoprotein subunit (EC 1.3.99.1)) OR (Fumarate reductase subunit C AND Fumarate reductase flavoprotein subunit (EC 1.3.99.1) AND Fumarate reductase subunit D)
NADPH + Acrylyl-CoA <=> NADP + Propionyl-CoA (rxn00668; conditional)
  requires: acrylyl-CoA reductase (NADPH) (EC 1.3.1.84) OR Acryloyl-CoA reductase AcuI/YhdH (EC 1.3.1.84)
ATP + CoA + H+ + Citrate => ADP + Phosphate + (3S)-Citryl-CoA (rxn00971; conditional)
  requires: Citrate--CoA ligase alpha chain (EC 6.2.1.18) AND Citrate--CoA ligase beta chain (EC 6.2.1.18)
CoA + 2-Oxoglutarate + 2 Oxidizedferredoxin => CO2 + H+ + Succinyl-CoA + 2 Reducedferredoxin (rxn14048; conditional)
  requires: 2-oxoglutarate/2-oxoacid ferredoxin oxidoreductase, gamma subunit (EC 1.2.7.-) AND 2-oxoglutarate/2-oxoacid ferredoxin oxidoreductase, alpha subunit (EC 1.2.7.-) AND 2-oxoglutarate/2-oxoacid ferredoxin oxidoreductase, delta subunit, ferredoxin-like 4Fe-4S binding protein (EC 1.2.7.-) AND 2-oxoglutarate/2-oxoacid ferredoxin oxidoreductase, beta subunit (EC 1.2.7.-)
Mesaconyl-CoA <=> Mesaconyl-C4-CoA + H+ (rxn16143; conditional)
  requires: Mesaconyl-CoA C1-C4 CoA transferase (EC 5.4.1.3)
H2O + Mesaconyl-C4-CoA + H+ <=> L-Citramalyl-CoA (rxn16142; conditional)
  requires: Mesaconyl-C4-CoA hydratase
PPi + AMP + 3-Hydroxypropanoyl-CoA <=> ATP + CoA + Hydracrylic acid (rxn16146; conditional)
  requires: 3-hydroxypropionyl-CoA synthase (EC 6.2.1.36)

Name of this pathway: Carbon fixation pathways in prokaryotes